Effect of Hypoxia in the Transcriptomic Profile of Lung Fibroblasts from Idiopathic Pulmonary Fibrosis
Effect of Hypoxia in the Transcriptomic Profile of Lung Fibroblasts from Idiopathic Pulmonary Fibrosis. Yair Romero, et al. Cells. 2022 Oct;11(19):3014. PMC9564151, F5

HIF1α Signaling Pathways in Fibroblasts from Idiopathic Pulmonary Fibrosis. Colored nodes refer to differentially expressed genes found in our dataset IPF fibroblasts hypoxia vs. normoxia (green down-regulated; red up-regulated). Uncolored nodes were not identified as differentially expressed in our experiment and were integrated into the computationally generated IPA networks. This figure was created with Ingenuity Pathway Analysis, Version 2000–2022 QIAGEN. For further information about the symbols, please go through their web page: https://qiagen.secure.force.com/KnowledgeBase/articles/Knowledge/Legend.
